Possible Homo sapiens genes, matched automatically to the figure's text: AHR, APP, SUCLA2, PHB2, SIL1, CYP1A1, CYP1B1

Caption: Scheme of the relationship between AhR modulators and BaP–DNA adduct formation. Broken arrows indicate the pathway of BaP metabolism. Solid arrows indicate the activation or inductive commitment, whereas the T-shaped lines indicate inhibition. The “protective pathway” and “aggravating pathway” are indicated in blue and red, respectively. AhR modulators influence BaP adducts through CYP1A1/1B1 gene induction (a), reduction (b), and/or inhibition of enzyme activity (c). Note that only CYP1A1 has a BPDE metabolic detoxification indicated by a blue arrow
Paper: Modulation of benzo[a]pyrene–DNA adduct formation by CYP1 inducer and inhibitor. Kazuhiro Shiizaki, et al. Genes Environ. 2017;39:14. PMC5385587, F3
Pathway figure: Scheme of the relationship between AhR modulators and BaP–DNA adduct formation
